talazoparib
organism not stated, Comparative Toxicogenomics Database, MeSH C586365

Effects on cell and tissue processes:
- talazoparib results in increased negative regulation of NAD+ ADP-ribosyltransferase activity (PMID 30672063)
